Organism: Shewanella putrefaciens CN-32
Source: RegPrecise 3
Regulator type: Transcription factor
Regulation mode: repressor
Size: 3 genes in 2 operons
Method: comparative genomics reconstruction; positions are relative to the first gene's start codon

Regulated operons:
Operon hcp-hcr
  Site: ACATGCATAAATAAAGCATGA at -42 (score 5.5)
  hcp (Sputcn32_1174): Hydroxylamine reductase (EC 1.7.-.-)
  hcr (Sputcn32_1175): NADH oxidoreductase hcr (EC 1.-.-.-)
Operon dnrN
  Site: AGCTGCAAATAATATGAATGT at -49 (score 5.5)
  dnrN (Sputcn32_3576): Nitric oxide-dependent regulator DnrN or NorA

Regulon: NsrR regulon
Biological process: Nitrosative stress response
Effector: Nitric oxide
Regulator family: Rrf2
Regulator locus tag: Sputcn32_0036
Regulog: NsrR - Shewanellaceae
